Reaction: (R)-methylmalonyl-CoA(5-) (CHEBI:57326) => (S)-methylmalonyl-CoA(5-) (CHEBI:57327)

Catalytic residues:
- Glu48 (Glu48 in PDB 1jc5 chain A, CATH 3.10.180.10): hydrogen bond acceptor, hydrogen bond donor, proton acceptor, proton donor
- Glu141 (Glu141 in PDB 1jc5 chain A, CATH 3.10.180.10): hydrogen bond acceptor, hydrogen bond donor, metal ligand, proton acceptor, proton donor
- His12 (His12 in PDB 1jc5 chain A, CATH 3.10.180.10): metal ligand
- Gln65 (Gln65 in PDB 1jc5 chain A, CATH 3.10.180.10): metal ligand
- His91 (His91 in PDB 1jc5 chain A, CATH 3.10.180.10): metal ligand

Mechanism proposal 1 (rating 3 of 3): Although there is no Co(II) present in the crystal structure, it has been determined that the ion is necessary and the most likely to bind well [PMID:11470438]. Glu48 deprotonates the chiral centre of methylmalonyl-CoA, forming an enol intermediate. Glu141 then deprotonates Glu48. The oxyanion intermediate collapses, reforming the ketone while the chiral centre is reformed by proton transfer from Glu141.
Step 1. Glu48 deprotonates the chiral centre of methylmalonyl-CoA, resulting in formation of an enol intermediate that is stabilised by the Co(II) centre.
Step 2. Glu141 deprotonates Glu48.
Step 3. The oxyanion collapses back to re-form the keto-form, the chiral centre is re-formed by proton transfer from Glu141.
Chemical components: intermediate terminated, overall product formed, native state of enzyme regenerated, atom stereo change, decoordination from a metal ion, assisted keto-enol tautomerisation, coordination to a metal ion, overall reactant used, intermediate formation, proton transfer
References: (PMID:11076500); (PMID:11470438); (PMID:19731367); doi:10.1016/0003-9861(85)90381-9; doi:10.1042/bj1970413; (PMID:10521255)

The enzyme is methylmalonyl-CoA epimerase (EC 5.1.99.1), M-CSA entry 33. Reference protein: Q8VQN0.
Methylmalonyl-CoA epimerase is essential for the breakdown of odd-numbered fatty acids and the amino acids valine, isoleucine and methionine. It is present in many species of bacteria and animals. Defective activity in humans can result in severe acidosis and damage to the central nervous system.
